tert-Butylhydroperoxide
Oryctolagus cuniculus, Comparative Toxicogenomics Database, MeSH D020122

Tert-Butylhydroperoxide results in increased phosphorylation of protein:
- EGFR, MAPK14, SRC (PMID 17116659)
- PRKCE (PMID 14570699)

Tert-Butylhydroperoxide results in decreased activity of protein:
- PNPLA8 (PMID 15153555)

Tert-Butylhydroperoxide results in increased expression of protein:
- PPARGC1A (PMID 17116659)

Tert-Butylhydroperoxide affects the localization of protein:
- PRKCE (PMID 14570699)

Interactions in context:
- tert-Butylhydroperoxide promotes the reaction [t-butyl acetylene results in decreased activity of CYP2E1 protein] (PMID 15379534)
- tert-Butylhydroperoxide promotes the reaction [t-butyl acetylene results in decreased activity of CYP2E1 protein mutant form] (PMID 15379534)
- 4-amino-5-(4-methylphenyl)-7-(tert-butyl)pyrazolo(3,4-d)pyrimidine inhibits the reaction [tert-Butylhydroperoxide results in increased phosphorylation of EGFR protein] (PMID 17116659)
- RTKI cpd inhibits the reaction [tert-Butylhydroperoxide results in increased phosphorylation of EGFR protein] (PMID 17116659)
- SB 203580 inhibits the reaction [tert-Butylhydroperoxide results in increased phosphorylation of EGFR protein] (PMID 17116659)
- 4-amino-5-(4-methylphenyl)-7-(tert-butyl)pyrazolo(3,4-d)pyrimidine inhibits the reaction [tert-Butylhydroperoxide results in increased phosphorylation of MAPK14 protein] (PMID 17116659)
- SB 203580 inhibits the reaction [tert-Butylhydroperoxide results in increased phosphorylation of MAPK14 protein] (PMID 17116659)
- Butylated Hydroxytoluene inhibits the reaction [tert-Butylhydroperoxide results in decreased activity of PNPLA8 protein] (PMID 15153555)
- Deferoxamine inhibits the reaction [tert-Butylhydroperoxide results in decreased activity of PNPLA8 protein] (PMID 15153555)
- Dithiothreitol inhibits the reaction [tert-Butylhydroperoxide results in decreased activity of PNPLA8 protein] (PMID 15153555)
- N,N'-diphenyl-4-phenylenediamine inhibits the reaction [tert-Butylhydroperoxide results in decreased activity of PNPLA8 protein] (PMID 15153555)
- tert-Butylhydroperoxide inhibits the reaction [PNPLA8 protein results in increased hydrolysis of choline plasmalogens] (PMID 15153555)
- tert-Butylhydroperoxide inhibits the reaction [PNPLA8 protein results in increased hydrolysis of Phosphatidylcholines] (PMID 15153555)
- 4-amino-5-(4-methylphenyl)-7-(tert-butyl)pyrazolo(3,4-d)pyrimidine inhibits the reaction [tert-Butylhydroperoxide results in increased expression of PPARGC1A protein] (PMID 17116659)
- RTKI cpd inhibits the reaction [tert-Butylhydroperoxide results in increased expression of PPARGC1A protein] (PMID 17116659)
- SB 203580 inhibits the reaction [tert-Butylhydroperoxide results in increased expression of PPARGC1A protein] (PMID 17116659)
- PRKCE protein affects the reaction [tert-Butylhydroperoxide results in decreased uptake of rubidium chloride] (PMID 14570699)
- 4-amino-5-(4-methylphenyl)-7-(tert-butyl)pyrazolo(3,4-d)pyrimidine inhibits the reaction [tert-Butylhydroperoxide results in increased phosphorylation of SRC protein] (PMID 17116659)

Effects on cell and tissue processes:
- betadex affects the reaction [Quercetin inhibits the reaction [tert-Butylhydroperoxide results in increased lipid catabolic process]], in Erythrocytes (PMID 16620793)
- betadex affects the reaction [Rutin inhibits the reaction [tert-Butylhydroperoxide results in increased lipid catabolic process]], in Erythrocytes (PMID 16620793)
- Cholesterol affects the reaction [Quercetin inhibits the reaction [tert-Butylhydroperoxide results in increased lipid catabolic process]], in Erythrocytes (PMID 16620793)
- Cholesterol affects the reaction [Rutin inhibits the reaction [tert-Butylhydroperoxide results in increased lipid catabolic process]], in Erythrocytes (PMID 16620793)
- methyl-beta-cyclodextrin affects the reaction [Quercetin inhibits the reaction [tert-Butylhydroperoxide results in increased lipid catabolic process]], in Erythrocytes (PMID 16620793)
- methyl-beta-cyclodextrin affects the reaction [Rutin inhibits the reaction [tert-Butylhydroperoxide results in increased lipid catabolic process]], in Erythrocytes (PMID 16620793)
- Quercetin inhibits the reaction [tert-Butylhydroperoxide results in increased lipid catabolic process], in Erythrocytes (PMID 16620793)
- Rutin inhibits the reaction [tert-Butylhydroperoxide results in increased lipid catabolic process], in Erythrocytes (PMID 16620793)
- tert-Butylhydroperoxide results in increased lipid catabolic process, in Erythrocytes (PMID 16620793)
- betadex affects the reaction [Quercetin inhibits the reaction [tert-Butylhydroperoxide results in increased reactive oxygen species biosynthetic process]], in Erythrocytes (PMID 16620793)
- betadex affects the reaction [Rutin inhibits the reaction [tert-Butylhydroperoxide results in increased reactive oxygen species biosynthetic process]], in Erythrocytes (PMID 16620793)
- Cholesterol affects the reaction [Rutin inhibits the reaction [tert-Butylhydroperoxide results in increased reactive oxygen species biosynthetic process]], in Erythrocytes (PMID 16620793)
- methyl-beta-cyclodextrin affects the reaction [Quercetin inhibits the reaction [tert-Butylhydroperoxide results in increased reactive oxygen species biosynthetic process]], in Erythrocytes (PMID 16620793)
- methyl-beta-cyclodextrin affects the reaction [Rutin inhibits the reaction [tert-Butylhydroperoxide results in increased reactive oxygen species biosynthetic process]], in Erythrocytes (PMID 16620793)
- Quercetin inhibits the reaction [tert-Butylhydroperoxide results in increased reactive oxygen species biosynthetic process], in Erythrocytes (PMID 16620793)
- Rutin inhibits the reaction [tert-Butylhydroperoxide results in increased reactive oxygen species biosynthetic process], in Erythrocytes (PMID 16620793)
- tert-Butylhydroperoxide results in increased reactive oxygen species biosynthetic process, in Erythrocytes (PMID 16620793)
